NFKB and tumor-associated macrophages
NF-κB and tumor-associated macrophages. Alessandra Mancino, et al. Clin Cancer Res. 2010 Feb 1;16(3):784-789. PMC6485421, F1

Various factors have been suggested to activate the pro-tumor phenotype of TAM; extracellular matrix (ECM) components, such as hyaluronan (HA) and versican, pro-inflammatory cytokines IL-1 and TNFα, and tumor hypoxia activates both HIF-1 and NF-κB. Collectively these signaling pathways favor the transcription of genes promoting angiogenesis, malignant cell survival, invasion and metastasis. Engagement of TLRs or the IL-1 receptor (IL-1R) triggers expression of pro-inflammatory cytokines and anti-apoptotic genes through the adaptor protein MyD88 and classical NF-κB activation. TLR/IL-1R signaling also triggers MAPK and AP-1 activation, co-regulating the expression of pro-inflammatory and anti-inflammatory genes. TLR4 also triggers a MyD88-independent pathway, through the adaptor molecule TRIF, to induce the phosphorylation of TBK and the downstream activation of IRF3, which regulates the transcription of type I interferons (IFN). M1 macrophages are characterized by IFN-mediated expression of STAT1/2-dependent genes including NOS2, IL-12 and MHC II. Whereas, the M2 phenotype is associated with IL-10, IL-4 and IL-13 signaling through STAT3 and STAT6. There are several levels of cross-talk between these pathways that regulate macrophage activation; over-expression of p50 negatively regulates NF-κB dependent pro-inflammatory gene transcription, STAT3/6 antagonize STAT1 activation, and NF-κB was also recently shown to inhibit STAT1 activity.

Candidate Homo sapiens genes, from OCR of the figure and alias matching: MYD88, IRF3, IRF7, ARG1, NOS2, CXCL10
